Pulmonary transcriptomic responses indicate a dual role of inflammation in pneumonia development and viral clearance during 2009 pandemic influenza infection
Pulmonary transcriptomic responses indicate a dual role of inflammation in pneumonia development and viral clearance during 2009 pandemic influenza infection. Raquel Almansa, et al. PeerJ. 2017;5:e3915. PMC5640978, F4

“Ingenuity pathway analysis” identified this route as the most altered pathway of the analysis. Red: genes upregulated in the infected group compared with non-infected mice.

Text mining of the figure suggests these Homo sapiens genes: CCL2, CCL3, TNF, CCL4
Text mining of the figure suggests these Mus musculus genes: Ccl2, Ccl3, Tnf, Ccl4, Ifna
